Pathway figure: Molecular interactions and downstream effects of the HIF-1 signalling pathway
Paper: Mechanism of astragaloside A against lung adenocarcinoma based on network pharmacology combined with molecular dynamics simulation technique. Jian Ding, et al. Sci Rep. 2025;15(NA). PMC11978951, F5
Candidate Homo sapiens genes, from OCR of the figure and alias matching: EPO, TFRC, MOK, LDHA, PDK1, ALDOA

Caption: Molecular interactions and downstream effects of the HIF-1 signalling pathway. Permission has been obtained from Kanehisa laboratories for using KEGG pathway database13–15
